Organism: Homo sapiens
Category: Metabolite Pathway / Drug Action

Description
Benazepril, brand name Lotensin, belongs to the class of drugs known as angiotensin-converting enzyme (ACE) inhibitors and is used primarily to lower high blood pressure (hypertension). This drug can also be used in the treatment of congestive heart failure and type II diabetes. Benazepril is a prodrug which, following oral administration, undergoes biotransformation in vivo into its active form benazeprilat via cleavage of its ester group by the liver. Angiotensin-converting enzyme (ACE) is a component of the body's renin–angiotensin–aldosterone system (RAAS) and cleaves inactive angiotensin I into the active vasoconstrictor angiotensin II. ACE (or kininase II) also degrades the potent vasodilator bradykinin. Consequently, ACE inhibitors decrease angiotensin II concentrations and increase bradykinin concentrations resulting in blood vessel dilation and thereby lowering blood pressure.

Proteins
Angiotensinogen (AGT, P01019); Angiotensin-converting enzyme (ACE, P12821); Renin (REN, P00797)

Metabolites
Angiotensin I; Angiotensin II; Rescinnamine

Steps
1. Transport: Angiotensin-converting enzyme (ACE) => Angiotensin-converting enzyme (ACE)
2. Transport: Angiotensinogen (AGT) => Angiotensinogen (AGT)
3. Angiotensinogen (AGT) => Unknown + Angiotensin I; catalyst: Renin (REN); EC 3.4.23.15
4. Angiotensin I => Angiotensin II; catalyst: Angiotensin-converting enzyme (ACE)
5. Transport: Renin (REN) => Renin (REN)

Regulation
Inhibition (-): Rescinnamine inhibition of ACE; Angiotensin-converting enzyme (ACE) [Extracellular Space]; Rescinnamine [Extracellular Space]

Linked pathways
Rescinnamine inhibition of ACE

References
PMID 13699407, PMID 1649623, PMID 10769174, PMID 10969042, PMID 6324167, PMID 3530608, PMID 6391881, PMID 6089875, PMID 2924688, PMID 1692023, PMID 29190205, PMID 23886814, PMID 24459521, PMID 19427492

Pathway: Rescinnamine Action Pathway (SMP0000155, PW000233)